Organism: Saccharomyces cerevisiae S288C
Source: Saccharomyces Genome Database

Targets (64):
- SNR84 (snR84), ncRNA: chromatin immunoprecipitation-chip
- YNCP0017C (tK(UUU)P), tRNA-Lys: chromatin immunoprecipitation-chip
- SUP54 (tL(CAA)G2), tRNA-Leu: chromatin immunoprecipitation-chip
- SLM4 (YBR077C), Slm4p: chromatin immunoprecipitation-chip
- ECM33 (YBR078W), Ecm33p: chromatin immunoprecipitation-chip
- HCM1 (YCR065W), Hcm1p: chromatin immunoprecipitation-chip
- PST2 (YDR032C), flavodoxin-like fold family protein: chromatin immunoprecipitation-chip
- MRH1 (YDR033W), Mrh1p: chromatin immunoprecipitation-chip
- SWI5 (YDR146C), DNA-binding transcription factor SWI5: chromatin immunoprecipitation-chip
- EKI1 (YDR147W), bifunctional choline kinase/ethanolamine kinase EKI1: chromatin immunoprecipitation-chip
- YHP1 (YDR451C), Yhp1p: chromatin immunoprecipitation-chip
- PPN1 (YDR452W), endopolyphosphatase: chromatin immunoprecipitation-chip
- AGE1 (YDR524C), GTPase-activating protein AGE1: chromatin immunoprecipitation-chip
- YDR524C-B, uncharacterized protein: chromatin immunoprecipitation-chip
- YDR524W-C, uncharacterized protein: chromatin immunoprecipitation-chip
- SNA2 (YDR525W-A), Sna2p: chromatin immunoprecipitation-chip
- RBA50 (YDR527W), Rba50p: chromatin immunoprecipitation-chip
- HLR1 (YDR528W), Hlr1p: chromatin immunoprecipitation-chip
- ICP55 (YER078C), aminopeptidase: chromatin immunoprecipitation-chip
- YER078W-A, uncharacterized protein: chromatin immunoprecipitation-chip
- YER079W, uncharacterized protein: chromatin immunoprecipitation-chip
- PMC1 (YGL006W), calcium-transporting ATPase PMC1: chromatin immunoprecipitation-chip
- YGL006W-A, uncharacterized protein: chromatin immunoprecipitation-chip
- YGL007C-A, uncharacterized protein: chromatin immunoprecipitation-chip
- PMA1 (YGL008C), H(+)-exporting P2-type ATPase PMA1: chromatin immunoprecipitation-chip
- ALK1 (YGL021W), protein kinase ALK1: chromatin immunoprecipitation-chip
- HEM2 (YGL040C), porphobilinogen synthase HEM2: chromatin immunoprecipitation-chip
- CDC20 (YGL116W), ubiquitin-protein transferase activating protein CDC20: chromatin immunoprecipitation-chip
- ERG25 (YGR060W), methylsterol monooxygenase: chromatin immunoprecipitation-chip
- SKN1 (YGR143W), beta-glucan synthesis-associated protein SKN1: chromatin immunoprecipitation-chip
- WSC4 (YHL028W), Wsc4p: chromatin immunoprecipitation-chip
- OCA5 (YHL029C), Oca5p: chromatin immunoprecipitation-chip
- SFB3 (YHR098C), Sfb3p: chromatin immunoprecipitation-chip
- TRA1 (YHR099W), histone acetyltransferase TRA1: chromatin immunoprecipitation-chip
- MTC6 (YHR151C), Mtc6p: chromatin immunoprecipitation-chip
- SPO12 (YHR152W), Spo12p: chromatin immunoprecipitation-chip
- AIM20 (YIL158W), Aim20p: chromatin immunoprecipitation-chip
- IRC8 (YJL051W), Irc8p: chromatin immunoprecipitation-chip
- SAP185 (YJL098W), Sap185p: chromatin immunoprecipitation-chip
- LSB6 (YJL100W), 1-phosphatidylinositol 4-kinase LSB6: chromatin immunoprecipitation-chip
- GSH1 (YJL101C), glutamate--cysteine ligase: chromatin immunoprecipitation-chip
- VPS55 (YJR044C), Vps55p: chromatin immunoprecipitation-chip
- JSN1 (YJR091C), Jsn1p: chromatin immunoprecipitation-chip
- BUD4 (YJR092W), Bud4p: chromatin immunoprecipitation-chip
- YKL096C-B, uncharacterized protein: chromatin immunoprecipitation-chip
- CWP2 (YKL096W-A), Cwp2p: chromatin immunoprecipitation-chip
- UTH1 (YKR042W), SUN family protein UTH1: chromatin immunoprecipitation-chip
- EXG1 (YLR300W), glucan 1,3-beta-glucosidase: chromatin immunoprecipitation-chip
- CDC5 (YMR001C), polo kinase CDC5: chromatin immunoprecipitation-chip
- YMR001C-A, uncharacterized protein: chromatin immunoprecipitation-chip
- MIX17 (YMR002W), Mix17p: chromatin immunoprecipitation-chip
- CLN1 (YMR199W), cyclin CLN1: chromatin immunoprecipitation-chip
- OCA2 (YNL056W), Oca2p: chromatin immunoprecipitation-chip
- YNL058C, uncharacterized protein: chromatin immunoprecipitation-chip
- ZWF1 (YNL241C), glucose-6-phosphate dehydrogenase: chromatin immunoprecipitation-chip
- RCF2 (YNR018W), Rcf2p: chromatin immunoprecipitation-chip
- RUP1 (YOR138C), Rup1p: chromatin immunoprecipitation-chip
- SFL1 (YOR140W), Sfl1p: chromatin immunoprecipitation-chip
- COT1 (YOR316C), metal cation transporter COT1: chromatin immunoprecipitation-chip
- YOR316C-A, uncharacterized protein: chromatin immunoprecipitation-chip
- FAA1 (YOR317W), long-chain fatty acid-CoA ligase FAA1: chromatin immunoprecipitation-chip
- CLB2 (YPR119W), B-type cyclin CLB2: chromatin immunoprecipitation-chip
- YPR148C, uncharacterized protein: chromatin immunoprecipitation-chip
- NCE102 (YPR149W), Nce102p: chromatin immunoprecipitation-chip

Regulator: NDD1
Regulator gene: YOR372C, Ndd1p
